FYV10 (SGD:S000001359)
GO-CAM causal activity model. Organism: Saccharomyces cerevisiae S288C.

Annotated activities:
- FYV10 acts in negative regulation of gluconeogenesis [PMID 12686616]
- FYV10 acts in negative regulation of apoptotic process [PMID 18355271]
- FYV10 acts in proteasome-mediated ubiquitin-dependent protein catabolic process [PMID 12686616]
Other statements:
- FYV10 (contributes to ubiquitin protein ligase activity) [PMID 22044534]
- FYV10 (located in cytoplasm) [PMID 14562095]
- FYV10 (located in nucleus) [PMID 14562095]
- FYV10 (part of GID complex) [PMID 16872538]